tmem132e (ZFIN:ZDB-GENE-120926-3)
Organism: Danio rerio
Type: Gene Ontology causal activity model

Annotated activities:
- tmem132e acts causally upstream of or within detection of mechanical stimulus involved in sensory perception of sound [mutant phenotype: PMID 25331638]
- tmem132e acts causally upstream of or within auditory receptor cell development [mutant phenotype: PMID 25331638]
- tmem132e acts causally upstream of or within posterior lateral line neuromast hair cell development [mutant phenotype: PMID 25331638]